Organism: Nitratidesulfovibrio vulgaris (strain DSM 19637 / Miyazaki F) (Desulfovibrio vulgaris)

Sub-pathway: L-tryptophan from chorismate
Step 2 of 5: Anthranilate phosphoribosyltransferase, gene trpD (DvMF_1744), UniProt B8DM45, EC 2.4.2.18
  N-(5-phospho-beta-D-ribosyl)anthranilate + diphosphate = 5-phospho-alpha-D-ribose 1-diphosphate + anthranilate [RHEA:11768]
  Cofactors: Mg(2+)
  Evidence for the pathway: by sequence model

Pathway: L-tryptophan biosynthesis (amino-acid biosynthesis) in Nitratidesulfovibrio vulgaris (strain DSM 19637 / Miyazaki F) (Desulfovibrio vulgaris).
